enviPath rule bt0002-3673: secondary Alcohol > Ketone + Ester

SMIRKS Representation
[H][#8:1][#6;A;!$(CCC(O)[O-]):2]([H])([#6:5])[#6,#8:6]>>[#6:5]-[#6:2](-[#6,#8:6])=[O:1]
Reactant SMARTS
[H][#8:1][#6;A;!$(CCC(O)[O-]):2]([H])([#6:5])[#6,#8:6]
Reactant Filter SMARTS
[$([O;H1]C1C=CC=CC1[O;H1])]
Product SMARTS
[#6:5]-[#6:2](-[#6,#8:6])=[O:1]
Product Filter SMARTS
Included in Composite Rules
bt0002
Scenarios
Reactions
Eawag BBD reaction r0018 Eawag BBD reaction r0165 Eawag BBD reaction r0250, Eawag BBD reaction r0032 Eawag BBD reaction r0408 Eawag BBD reaction r0427 Eawag BBD reaction r0714 Eawag BBD reaction r0717 Eawag BBD reaction r0740 Eawag BBD reaction r0852 Eawag BBD reaction r0853 Eawag BBD reaction r1048 Eawag BBD reaction r1176 Eawag BBD reaction r1481 Eawag BBD reaction r1648 Eawag BBD reaction r1743 Eawag BBD reaction r1753 Eawag BBD reaction r1823
Pathways
Acenaphthylene alpha-Pinene Atropine Bisphenol F (+)-Camphor Cyclohexane Ethylbenzene Ethylbenzene (anaerobic) Fluorene Ketoprofen Limonene Mandelate Propylene Tetrahydrofuran Tetralin
